MNXR169774: reaction in the MetaNetX namespace

Reaction: an L-N,N-dihydroxypolyhomomethionine = an (E)-omega-(methylsulfanyl)-alkanal oxime + CO2 + H2O
Not balanced or not checked.

The same reaction in each source database:
- Rhea 51980: an L-N,N-dihydroxypolyhomomethionine + H(+) = an (E)-omega-(methylsulfanyl)-alkanal oxime + CO2 + H2O
